Relations of Homo sapiens TUB in Comparative Toxicogenomics Database, through Pathway Commons
Pathway Commons computed the links between genes from records about chemicals. Many just mean that two genes share a chemical or a treatment in the cited papers.

TUB has its expression controlled by NOG [PMID 27188386].
TUB is affected by 17beta-estradiol [PMID 22574217]; 2,2',4,4',5,5'-hexachlorobiphenyl [PMID 23146750]; 2,2',4,4'-Tetrabromodiphenyl ether [PMID 23146750]; 2-methylcholine [PMID 21179406]; 2-palmitoylglycerol [PMID 37199045]; 3,3',4,4',5-pentachlorobiphenyl [PMID 23146750]; 4,4'-sulfonyldiphenol [PMID 31601247]; 5-aza-2'-deoxycytidine [PMID 21095227]; CGP 52608 [PMID 28238834]; FR900359 [PMID 37730182]; N(alpha)-methyl-L-tryptophan [PMID 31054353]; Resveratrol [PMID 25436977]; aflatoxin B1 [PMID 30157460]; benzo[a]pyrene [PMID 27901495]; bisphenol A [PMID 23146750, 25181051, 25912373, 29275510, 32156529, 35041872]; calcitriol [PMID 21592394]; cisplatin [PMID 27392435]; copper(II) sulfate [PMID 19549813]; diazinon [PMID 22964155]; disodium selenite [PMID 18175754]; dorsomorphin [PMID 27188386]; lead(0) [PMID 28903495]; leflunomide [PMID 28988120]; nickel atom [PMID 24768652, 25583101]; paracetamol [PMID 26690555, 33387578].
TUB is affected by perfluorooctanoic acid [PMID 23146750]; phenylmercury acetate [PMID 26272509, 27188386]; sodium arsenite [PMID 28589171]; testosterone [PMID 21592394]; urethane [PMID 28818685]; valproic acid [PMID 17963808, 23179753, 25979313, 27188386, 29154799].
TUB is in a complex with RORA.